RHEA:46536: acyl-lipid Delta(6)-acetylenase

Enzyme classification: EC 1.14.19.38, acyl-lipid Delta(6)-acetylenase
Equation: (6Z,9Z,12Z)-octadecatrienoyl-containing glycerolipid + 2 Fe(II)-[cytochrome b5] + O2 + 2 H(+) = a (9Z,12Z)-octadeca-9,12-dien-6-ynoyl-containing glycerolipid + 2 Fe(III)-[cytochrome b5] + 2 H2O
Left side:
- (6Z,9Z,12Z)-octadecatrienoyl-containing glycerolipid [γ-linolenoyl-containing glycerolipid]: CHEBI:90081; formula C18H29OR, charge 0; SMILES *C(=O)CCCC/C=C\C/C=C\C/C=C\CCCCC
- O2 [dioxygen]: CHEBI:15379; formula O2, charge 0; SMILES O=O
- 2 x Fe(II)-[cytochrome b5]: GENERIC:10438; reactive part Fe(2+) (CHEBI:29033)
- 2 x H(+) [hydron]: CHEBI:15378; formula H, charge 1; SMILES [H+]
Right side:
- a (9Z,12Z)-octadeca-9,12-dien-6-ynoyl-containing glycerolipid [(9Z,12Z)-octadeca-9,12-dien-6-ynoyl-containing glycerolipid]: CHEBI:88242; formula C18H27OR, charge 0; SMILES *C(=O)CCCCC#CC/C=C\C/C=C\CCCCC
- 2 x Fe(III)-[cytochrome b5]: GENERIC:10439; reactive part Fe(3+) (CHEBI:29034)
- 2 x H2O [water]: CHEBI:15377; formula H2O, charge 0; SMILES O
Reaction SMILES (left to right): *C(=O)CCCC/C=C\C/C=C\C/C=C\CCCCC.[Fe+2].[Fe+2].O=O.[H+].[H+]>>*C(=O)CCCCC#CC/C=C\C/C=C\CCCCC.[Fe+3].[Fe+3].[H]O[H].[H]O[H]
Status: approved, chemically balanced.
Gene Ontology function: GO:0102865 delta6-acyl-lipid desaturase activity
Cross-references: MetaCyc RXN-11681

Enzymes curated in Swiss-Prot (1 proteins, 1 organisms):
- Ceratodon purpureus (Fire moss) (Dicranum purpureum): Bifunctional delta 6-fatty acyl acetylenase/desaturase (Q9LEN0; experimental; PMID:10848999)

Literature: PMID:10848999
